Relations of Homo sapiens ATP6V1B2 in HumanCyc, through Pathway Commons
These relations were computed from reaction records, so a cited paper may support only one of the underlying steps.

ATP6V1B2 catalyses a step that follows the step catalysed by AK1 [PMID 40615, 9572882, 9916796, 10888887, 11912132, 17662945 and 3 more]; AK2 [PMID 9572882, 9916796, 10888887, 18157129, 18632794, 19113919]; AK3 [PMID 9572882, 9916796, 10888887, 18157129, 18632794, 19113919]; AK4 [PMID 9572882, 9916796, 10888887, 18157129, 18632794, 19113919]; AK5 [PMID 9572882, 9916796, 10215863, 10888887, 18157129, 18632794 and 1 more]; AK7 [PMID 9572882, 9916796, 10888887, 18157129, 18632794, 19113919]; AK8 [PMID 9572882, 9916796, 10888887, 18157129, 18632794, 19113919]; DNM1 [PMID 9572882, 9916796, 10888887, 18157129, 18632794, 19113919]; DNM1L [PMID 9572882, 9916796, 10888887, 18157129, 18632794, 19113919]; DNM2 [PMID 9572882, 9916796, 10888887, 18157129, 18632794, 19113919]; DNM3 [PMID 9572882, 9916796, 10888887, 18157129, 18632794, 19113919]; GUK1 [PMID 177353, 211390, 6248551, 8663313, 9572882, 9916796 and 5 more]; LHPP [PMID 9572882, 9916796, 10888887, 18157129, 18632794, 19113919]; LSG1 [PMID 9572882, 9916796, 10888887, 18157129, 18632794, 19113919]; MTG1 [PMID 9572882, 9916796, 10888887, 18157129, 18632794, 19113919]; NADK [PMID 9572882, 9916796, 10888887, 11594753, 18157129, 18632794 and 1 more]; NAXD [PMID 9572882, 9916796, 10888887, 18157129, 18632794, 19113919 and 1 more]; NME1 [PMID 9572882, 9916796, 9924799, 10224039, 10888887, 12628346 and 3 more]; NME2 [PMID 9572882, 9916796, 9924799, 10224039, 10888887, 12628346 and 3 more]; NME2P1 [PMID 9572882, 9916796, 10888887, 18157129, 18632794, 19113919]; NME3 [PMID 9572882, 9916796, 10224039, 10888887, 12628346, 18157129 and 2 more]; NME4 [PMID 9098850, 9572882, 9916796, 10224039, 10888887, 12628346 and 3 more]; NME5 [PMID 9572882, 9916796, 10224039, 10888887, 12628346, 18157129 and 2 more]; NME6 [PMID 9572882, 9916796, 10224039, 10888887, 12628346, 18157129 and 2 more]; NME7 [PMID 9572882, 9916796, 10224039, 10888887, 12628346, 18157129 and 2 more].
ATP6V1B2 catalyses a step that follows the step catalysed by NOCT [PMID 9572882, 9916796, 10888887, 18157129, 18632794, 19113919 and 1 more]; NTPCR [PMID 9572882, 9916796, 10888887, 17291528, 18157129, 18632794 and 1 more]; PPA1 [PMID 9572882, 9916796, 10888887, 18157129, 18632794, 19113919]; PPA2 [PMID 9572882, 9916796, 10888887, 18157129, 18632794, 19113919]; PRUNE1 [PMID 9572882, 9916796, 10888887, 18157129, 18632794, 19113919].
ATP6V1B2 catalyses a step that precedes the step catalysed by ADCY1 [PMID 9572882, 9916796, 10888887, 18157129, 18632794, 19113919]; ADCY10 [PMID 9572882, 9916796, 10888887, 18157129, 18632794, 19113919]; ADCY2 [PMID 9572882, 9916796, 10888887, 18157129, 18632794, 19113919]; ADCY3 [PMID 9572882, 9916796, 10888887, 18157129, 18632794, 19113919]; ADCY4 [PMID 9572882, 9916796, 10888887, 18157129, 18632794, 19113919]; ADCY5 [PMID 9572882, 9916796, 10888887, 18157129, 18632794, 19113919]; ADCY6 [PMID 9572882, 9916796, 10888887, 18157129, 18632794, 19113919]; ADCY7 [PMID 9572882, 9916796, 10888887, 18157129, 18632794, 19113919]; ADCY8 [PMID 9572882, 9916796, 10888887, 18157129, 18632794, 19113919]; ADCY9 [PMID 9572882, 9916796, 10888887, 18157129, 18632794, 19113919]; CGAS [PMID 9572882, 9916796, 10888887, 18157129, 18632794, 19113919 and 1 more]; ENTPD1 [PMID 8529670, 8955160, 9572882, 9916796, 10888887, 18157129 and 2 more]; ENTPD3 [PMID 9572882, 9916796, 10888887, 18157129, 18632794, 19113919]; ENTPD8 [PMID 9572882, 9916796, 10888887, 18157129, 18632794, 19113919]; NADK [PMID 9572882, 9916796, 10888887, 11594753, 18157129, 18632794 and 1 more]; NME1 [PMID 9572882, 9916796, 9924799, 10224039, 10888887, 12628346 and 3 more]; NME2 [PMID 9572882, 9916796, 9924799, 10224039, 10888887, 12628346 and 3 more]; NME2P1 [PMID 9572882, 9916796, 10888887, 18157129, 18632794, 19113919]; NME3 [PMID 9572882, 9916796, 10224039, 10888887, 12628346, 18157129 and 2 more]; NME4 [PMID 9098850, 9572882, 9916796, 10224039, 10888887, 12628346 and 3 more]; NME5 [PMID 9572882, 9916796, 10224039, 10888887, 12628346, 18157129 and 2 more]; NME6 [PMID 9572882, 9916796, 10224039, 10888887, 12628346, 18157129 and 2 more]; NME7 [PMID 9572882, 9916796, 10224039, 10888887, 12628346, 18157129 and 2 more]; OAS1 [PMID 3753689, 9572882, 9916796, 10888887, 18157129, 18632794 and 1 more]; OAS2 [PMID 3350819, 9572882, 9916796, 10888887, 18157129, 18632794 and 1 more].
ATP6V1B2 catalyses a step that precedes the step catalysed by OAS3 [PMID 3350819, 9572882, 9880533, 9916796, 10888887, 18157129 and 2 more].